4-amino-2-methyl-5-diphosphomethylpyrimidine biosynthesis

2 reactions in ModelSEED biochemistry, ordered through shared intermediates.

1. ATP:4-amino-2-methyl-5-phosphomethylpyrimidine phosphotransferase (rxn03108): ADP + 4-Amino-2-methyl-5-diphosphomethylpyrimidine => ATP + 4-Amino-5-phosphomethyl-2-methylpyrimidine. EC 2.7.4.7
2. thiC (gene name) (rxn20643): S-Adenosyl-L-methionine + AIR => Formate + L-Methionine + 2 H+ + CO + 4-Amino-5-phosphomethyl-2-methylpyrimidine + 5'-Deoxyadenosine. EC 4.1.99.17

Classes: 4-amino-2-methyl-5-diphosphomethylpyrimidine biosynthesis; Thiamine Biosynthesis; Vitamin Biosynthesis; Cofactor, Prosthetic Group, Electron Carrier, and Vitamin Biosynthesis

Contained in: superpathway of thiamine diphosphate biosynthesis III (eukaryotes); superpathway of thiamine diphosphate biosynthesis II; superpathway of thiamine diphosphate biosynthesis I